NG-Nitroarginine Methyl Ester
organism not stated, Comparative Toxicogenomics Database, MeSH D019331

Effects on cell and tissue processes:
- NG-Nitroarginine Methyl Ester results in increased negative regulation of nitric-oxide synthase activity (PMID 32717242)
